Ankrah2021 - Genome scale metabolic model of Drosophila gut microbe Lactobacillus plantarum (BioModels MODEL2002040006): Ubiquinol-8 biosynthesis
Organism: Lactiplantibacillus plantarum
1 reaction and 1 gene.

reaction | equation | compartment | EC | gene rule | PMID
OPHBDC: Octaprenyl-hydroxybenzoate decarboxylase | 3-Octaprenyl-4-hydroxybenzoate + H+ → 2-Octaprenylphenol + CO2 | cytoplasm | 4.1.1.98 | LpDm1_2186 | -